iSDY_1059: Tyrosine, Tryptophan, and Phenylalanine Metabolism
Organism: Shigella dysenteriae Sd197
21 reactions and 22 genes.

reaction | equation | compartment | EC | gene rule | PMID
3-deoxy-D-arabino-heptulosonate 7-phosphate synthetase | D-Erythrose 4-phosphate + H2O + Phosphoenolpyruvate -> 2-Dehydro-3-deoxy-D-arabino-heptonate 7-phosphate + Phosphate | cytosol | 2.5.1.54 | aroF or aroG or aroH | -
3-dehydroquinate synthase | 2-Dehydro-3-deoxy-D-arabino-heptonate 7-phosphate -> 3-Dehydroquinate + Phosphate | cytosol | 4.2.3.4 | aroB | -
3-dehydroquinate dehydratase, irreversible | 3-Dehydroquinate -> 3-Dehydroshikimate + H2O | cytosol | 4.2.1.10 | aroD | -
Shikimate dehydrogenase | 3-Dehydroshikimate + H+ + NADPH <-> NADP+ + Shikimate | cytosol | 1.1.1.25, 1.1.1.282 | ydiB or aroE | -
Shikimate kinase | ATP + Shikimate -> ADP + H+ + Shikimate 5-phosphate | cytosol | 2.7.1.71 | aroK or aroL | -
3-phosphoshikimate 1-carboxyvinyltransferase | Phosphoenolpyruvate + Shikimate 5-phosphate <-> 5-O-(1-Carboxyvinyl)-3-phosphoshikimate + Phosphate | cytosol | 2.5.1.19 | aroA | -
Chorismate synthase | 5-O-(1-Carboxyvinyl)-3-phosphoshikimate -> Chorismate + Phosphate | cytosol | 4.2.3.5 | aroC | -
Anthranilate synthase | Chorismate + L-Glutamine -> Anthranilate + L-Glutamate + H+ + Pyruvate | cytosol | 4.1.3.27 | trpD and trpE | -
Acetyl-CoA:anthranilate acetyltransferase | Acetyl-CoA + Anthranilate -> N-Acetylanthranilate + CoA | cytosol | - | nhoA | -
Anthranilate phosphoribosyltransferase | Anthranilate + 5-Phospho-alpha-D-ribose 1-diphosphate -> Diphosphate + N-(5-Phospho-D-ribosyl)anthranilate | cytosol | 2.4.2.18 | trpD | -
Phosphoribosylanthranilate isomerase (irreversible) | N-(5-Phospho-D-ribosyl)anthranilate -> 1-(2-Carboxyphenylamino)-1-deoxy-D-ribulose 5-phosphate | cytosol | 5.3.1.24 | trpC | -
Indole-3-glycerol-phosphate synthase | 1-(2-Carboxyphenylamino)-1-deoxy-D-ribulose 5-phosphate + H+ -> C'-(3-Indolyl)-glycerol 3-phosphate + CO2 + H2O | cytosol | 4.1.1.48 | trpC | -
Tryptophan synthase (indoleglycerol phosphate) | C'-(3-Indolyl)-glycerol 3-phosphate + L-Serine -> Glyceraldehyde 3-phosphate + H2O + L-Tryptophan | cytosol | 4.2.1.20 | trpA and trpB | -
Tryptophan synthase (indoleglycerol phosphate) | C'-(3-Indolyl)-glycerol 3-phosphate -> Glyceraldehyde 3-phosphate + Indole | cytosol | 4.1.2.8, 4.2.1.20 | trpA and trpB | -
Tryptophan synthase (indole) | Indole + L-Serine -> H2O + L-Tryptophan | cytosol | 4.2.1.122, 4.2.1.20 | trpA and trpB | -
Phenylalanine transaminase | 2-Oxoglutarate + L-Phenylalanine <-> L-Glutamate + Phenylpyruvate | cytosol | 2.6.1.57, 2.6.1.5, 2.6.1.9, 2.6.1.1 | tyrB or aspC or ilvE | -
Tyrosine transaminase | 2-Oxoglutarate + L-Tyrosine <-> 3-(4-Hydroxyphenyl)pyruvate + L-Glutamate | cytosol | 2.6.1.57, 2.6.1.5, 2.6.1.9, 2.6.1.1 | tyrB or aspC | -
Chorismate mutase | Chorismate -> Prephenate | cytosol | 5.4.99.5 | pheA or tyrA | -
Prephenate dehydrogenase | NAD+ + Prephenate -> 3-(4-Hydroxyphenyl)pyruvate + CO2 + NADH | cytosol | 1.3.1.12 | tyrA | -
Prephenate dehydratase | H+ + Prephenate -> CO2 + H2O + Phenylpyruvate | cytosol | 4.2.1.91, 4.2.1.51 | pheA | -
Quinate dehydrogenase | NAD+ + Quinate <-> 3-Dehydroquinate + 2 H+ + NADH | cytosol | 1.1.1.24, 1.1.1.282 | ydiB | -

Genes: nhoA, trpD, trpE, pheA, tyrA, aroC, aroF, aroG, aroH, aroB, aroD, tyrB, aspC, ilvE, trpC, ydiB, aroA, aroE, aroK, aroL, trpA, trpB